Morc1, Setdb1, Piwil4 mouse PMID:38502704
GO-CAM causal activity model. Organism: Mus musculus.

Steps, upstream to downstream:
1. activity of Setdb1 [genetic interaction: PMID 38502704]
   is causally upstream of or within step 2 (heterochromatin formation) [genetic interaction: PMID 38502704]
2. heterochromatin formation
   occurs in: male gonocyte [PMID 38502704]
3. activity of Morc1 [genetic interaction, mutant phenotype: PMID 38502704]
   is causally upstream of or within step 4 (heterochromatin formation) [genetic interaction, mutant phenotype: PMID 38502704]
4. heterochromatin formation
   occurs in: male gonocyte [PMID 38502704]
5. activity of Morc1 [mutant phenotype: PMID 38502704]
   is causally upstream of or within step 6 (gene expression) [mutant phenotype: PMID 38502704]
6. gene expression
   occurs in: male gonocyte [PMID 38502704]
7. activity of Morc1 [mutant phenotype: PMID 38502704]
   is causally upstream of or within step 8 (chromosomal DNA methylation maintenance following DNA replication) [mutant phenotype: PMID 38502704]
8. chromosomal DNA methylation maintenance following DNA replication
   occurs in: male gonocyte [PMID 38502704]
9. activity of Morc1 [mutant phenotype: PMID 38502704]
   is causally upstream of or within step 10 (transposable element silencing by heterochromatin formation) [mutant phenotype: PMID 38502704]
10. transposable element silencing by heterochromatin formation
   occurs in: male gonocyte [PMID 38502704]
11. piRNA binding, enabled by Piwil4 [direct assay: PMID 38502704]
12. DNA binding, enabled by Morc1 [direct assay: PMID 38502704]

Gene products: Morc1, Piwil4, Setdb1